A KEGG ortholog group

[Functional classification]
KEGG Orthology (KO) > Brite Hierarchies > Protein families: genetic information processing > Transcription factors
Transcription factors > Prokaryotic type > Other transcription factors > Others

This ortholog is WhiB family transcriptional regulator, redox-sensing transcriptional regulator.
KEGG ortholog K18958
Symbol: whiB7

[Genes in model organisms]
Mycobacterium tuberculosis H37Rv: whiB7

[References]
Larsson C et al. Gene expression of Mycobacterium tuberculosis putative transcription factors whiB1-7 in redox environments. PLoS One 7:e37516 (2012) doi:10.1371/journal.pone.0037516
